A human gene variant entry

Variations:
- mutations; OmimVar: 160710

Networks:
- Cytoskeleton in muscle cells (nt06539)

Diseases:
- Hypertrophic cardiomyopathy (H00292)
- Dilated cardiomyopathy (H00294)
- Atrial septal defect (H00546)
- Sick sinus syndrome (H00729)

The variant described above: MYH6 mutation
KEGG variant 4624v1, Homo sapiens
Type: Loss of function
Gene: MYH6  myosin-6

References:
- Marian AJ. Molecular Genetic Basis of Hypertrophic Cardiomyopathy. Circ Res 128:1533-1553 (2021) doi:10.1161/CIRCRESAHA.121.318346
- Posch MG et al. Cardiac alpha-myosin (MYH6) is the predominant sarcomeric disease gene for familial atrial septal defects. PLoS One 6:e28872 (2011) doi:10.1371/journal.pone.0028872
- Anfinson M et al. Significance of alpha-Myosin Heavy Chain (MYH6) Variants in Hypoplastic Left Heart Syndrome and Related Cardiovascular Diseases. J Cardiovasc Dev Dis 9:jcdd9050144 (2022) doi:10.3390/jcdd9050144
